Organism: Escherichia coli str. K-12 substr. MG1655
Source: Abasy Atlas

Repressed targets (9):
- glpT (b2240), glycerol-3-phosphate:phosphate antiporter: strong evidence
- glpQ (b2239), GlpQ: strong evidence
- glpX (b3925), fructose 1,6-bisphosphatase II: strong evidence
- glpD (b3426), GlpD: strong evidence
- glpF (b3927), GlpF: strong evidence
- glpA (b2241), anaerobic glycerol-3-phosphate dehydrogenase subunit A: strong evidence
- glpC (b2243), anaerobic glycerol-3-phosphate dehydrogenase subunit C: strong evidence
- glpB (b2242), anaerobic glycerol-3-phosphate dehydrogenase subunit B: strong evidence
- glpK (b3926), GlpK: strong evidence

Regulon: glpR regulon
Regulator gene: b3423, pseudo
